Aldosterone
Macaca fascicularis, Comparative Toxicogenomics Database, MeSH D000450

Effects on cell and tissue processes:
- [Ketoconazole affects steroid biosynthetic process] which results in decreased abundance of Aldosterone, in Blood (PMID 31474739)
- [Metyrapone affects steroid biosynthetic process] which results in decreased abundance of Aldosterone, in Blood (PMID 31474739)
